ZMPSTE24: pathway-derived functional interactions
Reactome functional interaction network. Organism: Homo sapiens.

ZMPSTE24 is acted on by [expression control] BCLAF1, GABPA.